Organism: Corynebacterium efficiens (strain DSM 44549 / YS-314 / AJ 12310 / JCM 11189 / NBRC 100395)

Sub-pathway: L-tryptophan from chorismate
Step 2 of 5: Anthranilate phosphoribosyltransferase, gene trpD (CE2870), UniProt Q8FLJ8, EC 2.4.2.18
  N-(5-phospho-beta-D-ribosyl)anthranilate + diphosphate = 5-phospho-alpha-D-ribose 1-diphosphate + anthranilate [RHEA:11768]
  Cofactors: Mg(2+)
  Evidence for the pathway: by sequence model
Step 5 of 5: Tryptophan synthase alpha chain, gene trpA (CE2873), UniProt Q8FLJ5, EC 4.2.1.20
  (1S,2R)-1-C-(indol-3-yl)glycerol 3-phosphate + L-serine = D-glyceraldehyde 3-phosphate + L-tryptophan + H2O [RHEA:10532]
  Function: The alpha subunit is responsible for the aldol cleavage of indoleglycerol phosphate to indole and glyceraldehyde 3-phosphate.
  Evidence for the pathway: by sequence model
Step 5 of 5: Tryptophan synthase beta chain 1, gene trpB1 (CE2872), UniProt Q8FLJ6, EC 4.2.1.20
  (1S,2R)-1-C-(indol-3-yl)glycerol 3-phosphate + L-serine = D-glyceraldehyde 3-phosphate + L-tryptophan + H2O [RHEA:10532]
  Cofactors: pyridoxal 5'-phosphate
  Function: The beta subunit is responsible for the synthesis of L-tryptophan from indole and L-serine.
Step 5 of 5: Tryptophan synthase beta chain 2, gene trpB2 (CE2880), UniProt Q8FT12, EC 4.2.1.20
  (1S,2R)-1-C-(indol-3-yl)glycerol 3-phosphate + L-serine = D-glyceraldehyde 3-phosphate + L-tryptophan + H2O [RHEA:10532]
  Cofactors: pyridoxal 5'-phosphate

Pathway: L-tryptophan biosynthesis (amino-acid biosynthesis) in Corynebacterium efficiens (strain DSM 44549 / YS-314 / AJ 12310 / JCM 11189 / NBRC 100395).
